MNXR205745: reaction in the MetaNetX namespace

Reaction: 4-N-(N-Acetyl-D-Glucosaminyl)-Protein + H2O = Peptide-L-Aspartate + N-acetyl-beta-D-glucosaminylamine
Mass and charge balanced.
Compounds:
- 4-N-(N-Acetyl-D-Glucosaminyl)-Protein (MNXM1563745; vmhM:M01018), C13H20N4O8*2, charge 0, SMILES [*]NC(=O)[C@H](CC(=O)N[C@@H]1O[C@H](CO)[C@@H](O)[C@H](O)[C@H]1NC(C)=O)NC([*])=O
- H2O (WATER; mnx:WATER), H2O, charge 0, SMILES [H]O[H]
- Peptide-L-Aspartate (MNXM1563821; vmhM:M02702), C5H6N2O4*2, charge 0, SMILES [*]NC(=O)[C@H](CC(=O)O)NC([*])=O
- N-acetyl-beta-D-glucosaminylamine (MNXM3313; chebi:15947), C8H16N2O5, charge 0, SMILES CC(=O)N[C@@H]1[C@@H](O)[C@H](O)[C@@H](CO)O[C@H]1N

The same reaction in each source database:
- VMH HMR_9531: Water + 4-N-(N-Acetyl-D-Glucosaminyl)-Protein => N-Acetyl-Beta-D-Glucosaminylamine + Peptide-L-Aspartate
